Kinetic measurements of one enzymatic reaction
Penicillium simplicissimum: vanillyl-alcohol oxidase (EC 1.1.3.38), VAOA (P56216). Source: Structural analysis of flavinylation in vanillyl-alcohol oxidase (PMID 10984479).
  forward direction; cofactor FAD
  forward direction; inhibited by ADP
  values for mutant H61T, pH 7.5, 25.0 °C: Km(4-(Methoxymethyl)phenol) 4e-05 M, kcat(4-(Methoxymethyl)phenol) 0.24 s^-1, kcat/Km(4-(Methoxymethyl)phenol) 6000 M^-1 s^-1
Penicillium simplicissimum: vanillyl-alcohol oxidase (EC 1.1.3.38), VAOA (P56216). Source: Laboratory-evolved vanillyl-alcohol oxidase produces natural vanillin (PMID 15169773).
  forward direction; recombinant; pH 7.5, 25 °C; concentration(unknown compound) 5e-08 to 1e-06 M, kcat 3.1 s^-1, Km(4-(Methoxymethyl)phenol) 5.8e-05 M
  forward direction
  forward direction; recombinant; pH 10, 25 °C; concentration(unknown compound) 5e-08 to 1e-06 M, Km(4-(Methoxymethyl)phenol) 0.00011 M, kcat 3.9 s^-1

Reaction: O2 + 4-(Methoxymethyl)phenol <-> H2O2 + 4-Methyl-4-hydroxybenzaldehyde (SABIO-RK)